AIP: innate immunity interactions
Curated in InnateDB. Organism: Homo sapiens.

AIP interacts with IRF7 (physical association). affinity chromatography technology, PMID 21903422; anti tag coimmunoprecipitation, PMID 21903422; anti tag coimmunoprecipitation, epithelial cell, embryonic kidney cell line, PMID 25911105
Complex of 13 interactors (physical association). anti tag coimmunoprecipitation, epithelial cell, embryonic kidney cell line, PMID 21903422